EC 1.14.14.154: sterol 14alpha-demethylase (BRENDA) (part 7 of 8)
Reaction: a 14alpha-formylsteroid + [reduced NADPH-hemoprotein reductase] + O2 = a DELTA14-steroid + formate + [oxidized NADPH-hemoprotein reductase] + H2O

Stana, A.; Vodnar, D.C.; Tamaian, R.; Pirn?u, A.; Vlase, L.; Ionu?, I.; Oniga, O.; Tiperciuc, B. Design, synthesis and antifungal activity evaluation of new thiazolin-4-ones as potential lanosterol 14alpha-demethylase inhibitors (2017), Int. J. Mol. Sci., 18, E177 .
Organisms: Candida albicans SC5314
Protein: ERG11 (P10613)
Inhibitors (-): 2-(methylamino)thiazol-4(5H)-one; 2-(naphthalen-1-ylamino)thiazol-4(5H)-one; 5-(2,4-dichlorobenzylidene)-2-(naphthalen-1-ylamino)thiazol-4(5H)-one; 5-(4-nitrobenzylidene)-2-(phenylamino)thiazol-4(5H)-one; fluconazole; the enzyme constitutes an important biological target for the most popular class of antifungals. Inhibition of lanosterol 14alpha-demethylase leads to accumulation of 14-a-methylsterols on the fungal surface and alteration of the permeability and rigidity of the plasma membrane, which results in arrest of fungal growth. Because this enzyme is found in all eukaryotes (including humans) and because the azoles interact also with other cytochrome P450 dependent enzymes (CYP3A4), a selective inhibition towards the fungal CYP51A1 is essential for an increased therapeutic index
Function: metabolism (key enzyme in the synthesis of ergosterol, an essential component of the fungal cell membrane); physiological function (key enzyme in the synthesis of ergosterol, an essential component of the fungal cell membrane)
Application: medicine (the enzyme constitutes an important biological target for the most popular class of antifungals); pharmacology (the enzyme constitutes an important biological target for the most popular class of antifungals)
Names used: CYP51A1; lanosterol 14alpha-demethylase

Hargrove, T.Y.; Friggeri, L.; Wawrzak, Z.; Qi, A.; Hoekstra, W.J.; Schotzinger, R.J.; York, J.D.; Guengerich, F.P.; Lepesheva, G.I. Structural analyses of Candida albicans sterol 14alpha-demethylase complexed with azole drugs address the molecular basis of azole-mediated inhibition of fungal sterol biosynthesis (2017), J. Biol. Chem., 292, 6728-6743 .
Organisms: Candida albicans
Protein: ERG11 (Q9P4W0)
Substrates and products: lanosterol + [reduced NADPH-hemoprotein reductase] + O2 -> ?
Cofactors: cytochrome P-450; NADPH-hemoprotein reductase (A flavoprotein containing both FMN and FAD. This enzyme catalyses the transfer of electrons from NADPH, an obligatory two-electron donor, to microsomal P-450 monooxygenases, EC 1.14.14._)
Inhibitors (-): (R)-2-(2,4-difluorophenyl)-1,1-difluoro-3-(1H-tetrazol-1-yl)-1-(5-(4-(2,2,2-trifluoroethoxy)phenyl)pyridin-2-yl)propan-2-ol (i.e. oteseconazole, i.e. VT-1161. 98% inhibition, molar ratio of enzyme/inhibitor/lanosterol was 1:2:50); clotrimazole (78% inhibition, molar ratio of enzyme/inhibitor/lanosterol was 1:2:50); fluconazole (54% inhibition, molar ratio of enzyme/inhibitor/lanosterol was 1:2:50); itraconazole (91% inhibition, molar ratio of enzyme/inhibitor/lanosterol was 1:2:50); ketoconazole (85% inhibition, molar ratio of enzyme/inhibitor/lanosterol was 1:2:50); miconazole (79% inhibition, molar ratio of enzyme/inhibitor/lanosterol was 1:2:50); posaconazole (98% inhibition, molar ratio of enzyme/inhibitor/lanosterol was 1:2:50); voriconazole (84% inhibition, molar ratio of enzyme/inhibitor/lanosterol was 1:2:50)
KM: 0.0063 mM for lanosterol (pH and temperature not specified in the publication)
kcat: 0.55 s-1 for lanosterol (pH and temperature not specified in the publication)
kcat/KM: 87.3 mM-1 s-1 for lanosterol (pH and temperature not specified in the publication)
Crystal structure: crystals are grown using a hanging drop vapor diffusion technique. Enzyme complexes with posaconazole and VT-1161 are crystallized in the monoclinic C121 space group, and the structures are refined to 2.86 and 2.0 A. X-ray structures of Candida albicans CYP51 complexes with posaconazole and VT-1161, providing a molecular mechanism for the potencies of these drugs
Cloning: expression in Escherichia coli
Names used: CYP51

Friggeri, L.; Hargrove, T.Y.; Rachakonda, G.; Williams, A.D.; Wawrzak, Z.; Di Santo, R.; De Vita, D.; Waterman, M.R.; Tortorella, S.; Villalta, F.; Lepesheva, G.I. Structural basis for rational design of inhibitors targeting Trypanosoma cruzi sterol 14alpha-demethylase two regions of the enzyme molecule potentiate its inhibition (2014), J. Med. Chem., 57, 6704-6717 .
Organisms: Trypanosoma cruzi, Trypanosoma cruzi CL Brener
Protein: CYP51 (Q7Z1V1) [Trypanosoma cruzi, Trypanosoma cruzi CL Brener]
Substrates and products: eburicol + [reduced NADPH-hemoprotein reductase] + O2 -> ? [Trypanosoma cruzi, Trypanosoma cruzi CL Brener]
Cofactors: NADPH-hemoprotein reductase (A flavoprotein containing both FMN and FAD. This enzyme catalyses the transfer of electrons from NADPH, an obligatory two-electron donor, to microsomal P-450 monooxygenases, EC 1.14.14._) [Trypanosoma cruzi]
Inhibitors (-): (R)-N-(1-(2,4-dichlorophenyl)-2-(1H-imidazol-1-yl)ethyl)-4-(5-phenyl-1,3,4-oxadiazol-2-yl)-benzamide [Trypanosoma cruzi]; (R)-N-(2-(1H-imidazol-1-yl)-1-phenylethyl)-4'-chlorobiphenyl-4-carboxamide [Trypanosoma cruzi]
Crystal structure: for crystallization purposes, an N-terminal truncated construct is used where the membrane anchor sequence is replaced with the 5-amino acid sequence fragment MAKKT-. Crystals are grown at 23°C using the hanging-drop vapor diffusion method [Trypanosoma cruzi]
Cloning: expression in Escherichia coli strain HMS174(DE3) [Trypanosoma cruzi]
Application: medicine (Chagas disease is caused by the protozoan parasite Trypanosoma cruzi, which depends on the production of endogenous sterols, and therefore can be blocked by sterol 14alpha-demethylase inhibitors) [Trypanosoma cruzi]; pharmacology (Chagas disease is caused by the protozoan parasite Trypanosoma cruzi, which depends on the production of endogenous sterols, and therefore can be blocked by sterol 14alpha-demethylase inhibitors) [Trypanosoma cruzi]
Names used: CYP51 [Trypanosoma cruzi]

Alvarez-Rueda, N.; Fleury, A.; Loge, C.; Pagniez, F.; Robert, E.; Morio, F.; Le Pape, P. The amino acid substitution N136Y in Candida albicans sterol 14alpha-demethylase is involved in fluconazole resistance (2016), Med. Mycol., 54, 764-775 .
Organisms: Candida albicans
Protein: ERG11 (C8XRD8)
Substrates and products: lanosterol + [reduced NADPH-hemoprotein reductase] + O2 -> ?
Cofactors: NADPH-hemoprotein reductase (A flavoprotein containing both FMN and FAD. This enzyme catalyses the transfer of electrons from NADPH, an obligatory two-electron donor, to microsomal P-450 monooxygenases, EC 1.14.14._)
Inhibitors (-): fluconazole (N136Y transformants show a reduced in vitro susceptibility to fluconazole compared to wild-type controls. The amino acid substitution N136Y in Candida albicans sterol 14alpha-demethylase is involved in fluconazole resistance)
Variants: N136Y (N136Y transformants show a reduced in vitro susceptibility to fluconazole compared to wild-type controls. The amino acid substitution N136Y in Candida albicans sterol 14alpha-demethylase is involved in fluconazole resistance)
Cloning: expression of mutant and wild-type enzymes in Pichia pastoris
Names used: ERG11

Tyndall, J.D.; Sabherwal, M.; Sagatova, A.A.; Keniya, M.V.; Negroni, J.; Wilson, R.K.; Woods, M.A.; Tietjen, K.; Monk, B.C. Structural and functional elucidation of yeast lanosterol 14alpha-demethylase in complex with agrochemical antifungals (2016), PLoS ONE, 11, e0167485 .
Organisms: Saccharomyces cerevisiae, Saccharomyces cerevisiae YJM789
Protein: A6ZSR0 [Saccharomyces cerevisiae, Saccharomyces cerevisiae YJM789]
Inhibitors (-): difenoconazole (whole-cell antifungal activity of both the R- and S-enantiomers of tebuconazole, prothioconazole, prothioconazole-desthio, and oxo-prothioconazole as well as for fluquinconazole, prochloraz and a racemic mixture of difenoconazole are determined. In vitro binding studies with the affinity purified enzyme are used to show tight type II binding to the yeast enzyme for all compounds tested except prothioconazole and oxo-prothioconazole. Comparison with CYP51 structures from fungal pathogens including Candida albicans, Candida glabrata and Aspergillus fumigatus provides strong evidence for a highly conserved CYP51 structure including the drug binding site) [Saccharomyces cerevisiae]; fluquinconazole (whole-cell antifungal activity of both the R- and S-enantiomers of tebuconazole, prothioconazole, prothioconazole-desthio, and oxo-prothioconazole as well as for fluquinconazole, prochloraz and a racemic mixture of difenoconazole are determined. In vitro binding studies with the affinity purified enzyme are used to show tight type II binding to the yeast enzyme for all compounds tested except prothioconazole and oxo-prothioconazole. Comparison with CYP51 structures from fungal pathogens including Candida albicans, Candida glabrata and Aspergillus fumigatus provides strong evidence for a highly conserved CYP51 structure including the drug binding site) [Saccharomyces cerevisiae]; oxo-prothioconazole (whole-cell antifungal activity of both the R- and S-enantiomers of tebuconazole, prothioconazole, prothioconazole-desthio, and oxo-prothioconazole as well as for fluquinconazole, prochloraz and a racemic mixture of difenoconazole are determined. In vitro binding studies with the affinity purified enzyme are used to show tight type II binding to the yeast enzyme for all compounds tested except prothioconazole and oxo-prothioconazole. Comparison with CYP51 structures from fungal pathogens including Candida albicans, Candida glabrata and Aspergillus fumigatus provides strong evidence for a highly conserved CYP51 structure including the drug binding site) [Saccharomyces cerevisiae]; Prochloraz (whole-cell antifungal activity of both the R- and S-enantiomers of tebuconazole, prothioconazole, prothioconazole-desthio, and oxo-prothioconazole as well as for fluquinconazole, prochloraz and a racemic mixture of difenoconazole are determined. In vitro binding studies with the affinity purified enzyme are used to show tight type II binding to the yeast enzyme for all compounds tested except prothioconazole and oxo-prothioconazole. Comparison with CYP51 structures from fungal pathogens including Candida albicans, Candida glabrata and Aspergillus fumigatus provides strong evidence for a highly conserved CYP51 structure including the drug binding site) [Saccharomyces cerevisiae]; prothioconazole (whole-cell antifungal activity of both the R- and S-enantiomers of tebuconazole, prothioconazole, prothioconazole-desthio, and oxo-prothioconazole as well as for fluquinconazole, prochloraz and a racemic mixture of difenoconazole are determined. In vitro binding studies with the affinity purified enzyme are used to show tight type II binding to the yeast enzyme for all compounds tested except prothioconazole and oxo-prothioconazole. Comparison with CYP51 structures from fungal pathogens including Candida albicans, Candida glabrata and Aspergillus fumigatus provides strong evidence for a highly conserved CYP51 structure including the drug binding site) [Saccharomyces cerevisiae]; prothioconazole-desthio (whole-cell antifungal activity of both the R- and S-enantiomers of tebuconazole, prothioconazole, prothioconazole-desthio, and oxo-prothioconazole as well as for fluquinconazole, prochloraz and a racemic mixture of difenoconazole are determined. In vitro binding studies with the affinity purified enzyme are used to show tight type II binding to the yeast enzyme for all compounds tested except prothioconazole and oxo-prothioconazole. Comparison with CYP51 structures from fungal pathogens including Candida albicans, Candida glabrata and Aspergillus fumigatus provides strong evidence for a highly conserved CYP51 structure including the drug binding site) [Saccharomyces cerevisiae]
Inhibitors (-): tebuconazole (whole-cell antifungal activity of both the R- and S-enantiomers of tebuconazole, prothioconazole, prothioconazole-desthio, and oxo-prothioconazole as well as for fluquinconazole, prochloraz and a racemic mixture of difenoconazole are determined. In vitro binding studies with the affinity purified enzyme are used to show tight type II binding to the yeast enzyme for all compounds tested except prothioconazole and oxo-prothioconazole. Comparison with CYP51 structures from fungal pathogens including Candida albicans, Candida glabrata and Aspergillus fumigatus provides strong evidence for a highly conserved CYP51 structure including the drug binding site) [Saccharomyces cerevisiae]
Variants: Y140F (3.3fold reduction in susceptibility to S-prothioconazole) [Saccharomyces cerevisiae]; Y140H (4.3fold reduction in susceptibility to S-prothioconazole) [Saccharomyces cerevisiae]
Crystal structure: X-ray crystal structures of hexahistidine-tagged Saccharomyces cerevisiae lanosterol 14alpha-demethylase in complex with its substrate lanosterol, the pseudosubstrate estriol and the triazole drugs itraconazole, posaconazole, fluconazole and voriconazole [Saccharomyces cerevisiae]
Cloning: recombinant hexahistidine-tagged enzyme is overexpresssed in a yeast membrane protein expression system [Saccharomyces cerevisiae]
Names used: CYP51 [Saccharomyces cerevisiae]; ERG11 [Saccharomyces cerevisiae]; lanosterol 14alpha-demethylase [Saccharomyces cerevisiae]

Warrilow, A.G.; Price, C.L.; Parker, J.E.; Rolley, N.J.; Smyrniotis, C.J.; Hughes, D.D.; Thoss, V.; Nes, W.D.; Kelly, D.E.; Holman, T.R.; Kelly, S.L. Azole antifungal sensitivity of sterol 14alpha-demethylase (CYP51) and CYP5218 from Malassezia globosa (2016), Sci. Rep., 6, 27690 .
Organisms: Malassezia globosa, Malassezia globosa CBS 7966
Protein: MGL_2415 (A8Q3I7) [Malassezia globosa, Malassezia globosa CBS 7966]
Substrates and products: eburicol + [reduced NADPH-hemoprotein reductase] + O2 -> ? [Malassezia globosa, Malassezia globosa CBS 7966]; lanosterol + [reduced NADPH-hemoprotein reductase] + O2 -> ? [Malassezia globosa, Malassezia globosa CBS 7966]; obtusifoliol + [reduced NADPH-hemoprotein reductase] + O2 -> ? [Malassezia globosa, Malassezia globosa CBS 7966]
Inhibitors (-): fluconazole [Malassezia globosa]; itraconazole [Malassezia globosa]; ketaminazole [Malassezia globosa]; ketoconazole [Malassezia globosa]
IC50: 0.176 mM for ketoconazole (37°C, pH 7.2) [Malassezia globosa]; 0.188 mM for itraconazole (37°C, pH 7.2) [Malassezia globosa]; 0.206 mM for fluconazole (37°C, pH 7.2) [Malassezia globosa]; 0.321 mM for ketaminazole (37°C, pH 7.2) [Malassezia globosa]
KM: 0.0421 mM for obtusifoliol (37°C, pH 7.2) [Malassezia globosa]; 0.0551 mM for lanosterol (37°C, pH 7.2) [Malassezia globosa]; 0.0559 mM for eburicol (37°C, pH 7.2) [Malassezia globosa]
kcat: 0.03 s-1 for lanosterol (37°C, PH 7.2) [Malassezia globosa]; 0.06 s-1 for obtusifoliol (37°C, PH 7.2) [Malassezia globosa]; 0.09 s-1 for eburicol (37°C, PH 7.2) [Malassezia globosa]
kcat/KM: 0.54 mM-1 s-1 for lanosterol (37°C, pH 7.2) [Malassezia globosa]; 1.4 mM-1 s-1 for obtusifoliol (37°C, pH 7.2) [Malassezia globosa]; 1.6 mM-1 s-1 for eburicol (37°C, pH 7.2) [Malassezia globosa]
pH optimum: 7.2 (assay at) [Malassezia globosa]
Temperature optimum: 37 °C (assay at) [Malassezia globosa]
Names used: CYP51 [Malassezia globosa]

Keniya, M.V.; Sabherwal, M.; Wilson, R.K.; Woods, M.A.; Sagatova, A.A.; Tyndall, J.D.A.; Monk, B.C. Crystal structures of full-length lanosterol 14alpha-demethylases of prominent fungal pathogens Candida albicans and Candida glabrata provide tools for antifungal discovery (2018), Antimicrob. Agents Chemother., 62, e01134-18.
Organisms: Candida albicans, Candida albicans ATCC MYA-2876, Nakaseomyces glabratus
Protein: ERG11 (P10613) [Candida albicans, Candida albicans ATCC MYA-2876]
Natural substrates and products: lanosterol + 3 [reduced NADPH-hemoprotein reductase] + 3 O2 -> 4,4-dimethylcholesta-8(9),14,24-trien-3beta-ol + formate + 3 [oxidized NADPH-hemoprotein reductase] + 4 H2O [Candida albicans, Nakaseomyces glabratus, Candida albicans ATCC MYA-2876]
Cofactors: cytochrome P450 [Candida albicans, Nakaseomyces glabratus]; heme [Candida albicans, Nakaseomyces glabratus]
Metals and ions: Fe2+ (in the cytochrome P450 heme) [Candida albicans, Nakaseomyces glabratus]
Inhibitors (-): itraconazole (enzyme binding structure, analysis, overview) [Candida albicans, Nakaseomyces glabratus]; LDM is the target of the azole drugs used widely to prevent or treat fungal infections in humans. Structure-directed discovery of antifungals that target LDMs of fungal pathogens [Candida albicans, Nakaseomyces glabratus]; posaconazole (enzyme binding structure, analysis, overview) [Candida albicans, Nakaseomyces glabratus]
Function: malfunction (targeting lanosterol 14alpha-demethylase (LDM) with azole drugs provides prophylaxis and treatments for superficial and disseminated fungal infections, but cure rates are not optimal for immunocompromised patients and individuals with comorbidities. The efficacy of azole drugs has also been reduced due to the emergence of drug-resistant fungal pathogens. More than 140 mutations have been found in Candida albicans LDM (CaLDM), which confer azole resistance. The mutations are located within three distinct hot spots in LDM, phenotypes of several single-site mutations in CaLDM) [Candida albicans]; malfunction (targeting lanosterol 14alpha-demethylase (LDM) with azole drugs provides prophylaxis and treatments for superficial and disseminated fungal infections, but cure rates are not optimal for immunocompromised patients and individuals with comorbidities. The efficacy of azole drugs has also been reduced due to the emergence of drug-resistant fungal pathogens. Mutations that confer azole resistance in clinical isolates have not been detected in Candida glabrata LDM (CgLDM) thus far) [Nakaseomyces glabratus]; structure-function analysis of the enzyme, structure-based insight into the LDM reaction mechanism, ligand binding pocket, overview. The full-length crystal structure of His-tagged shows that its catalytic domain has the same fold and binds itraconazole in conformations nearly identical to that of full-length, His-tagged enzyme ScLDM6 from Saccharomyces cerevisiae. There are minor structural differences within the ligand binding pocket (LBP) comprised of the substrate entry channel (SEC), the heme-containing active site, and a putative product exit channel (PPEC). Interaction analysis between the transmembrane domain and the catalytic domain, and structure comparisons of the enzymes from Saccharoyces cerevisiae, Candida albicans, and Candida glabrata, the most important of the conserved interactions is the hydrogen bond between the TMH Q46/Q47/Q38 side chain amide and the main chain carbonyl of Y61/Y62/Y53 in the adjacent long intervening loop of the ScLDM, CgLDM, and CaLDM structures [Candida albicans, Nakaseomyces glabratus]; physiological function (lanosterol 14alpha-demethylase (LDM) is a key enzyme in the ergosterol biosynthetic pathway of fungi) [Candida albicans, Nakaseomyces glabratus]
Localisation: endoplasmic reticulum membrane (eukaryotic CYP51 proteins of the endoplasmic reticulum are bitopic, membrane-monospanning, cytochrome P450 monooxygenases) [Candida albicans, Nakaseomyces glabratus]
Variants: analysis of phenotypes of several single-site mutations in CaLDM found in clinical isolates [Candida albicans]
Subunits: dimer (2 * 40000, about, recombinant enzyme, SDS-PAGE) [Candida albicans, Nakaseomyces glabratus]; the enzyme structure has a segment of the amphipathic membrane-associated helix (MH) commencing at L20, leading into the transmembrane helix (TMH, L28-L52), followed by the catalytic domain (PDB ID 5JLC) [Nakaseomyces glabratus]
Molecular weight: 100000 Da (recombinant enzyme, gel filtration) [Candida albicans, Nakaseomyces glabratus]
Crystal structure: purified recombinant His6-tagged enzyme, X-ray diffraction structure determination and analysis at 2.4 A resolution, modelling [Nakaseomyces glabratus]; purified recombinant His6-tagged enzyme, X-ray diffraction structure determination and analysis at 2.9 A resolution, modelling. The CaLDM6x02His structure is comprised of amino acid residues I25 to E524. The resolved structure lacks the N-terminal amino acid residues that contribute the MH, the turn between MH and TMH, and a single turn of the TMH (PDB ID 5V5Z) [Candida albicans]
Cloning: gene CaLDM, recombinant expression of His6-tagged enzyme in Saccharomyces cerevisiae [Candida albicans]; gene CgLDM, recombinant expression of His6-tagged enzyme in Saccharomyces cerevisiae [Nakaseomyces glabratus]
Purification: recombinant His6-tagged enzyme from Saccharomyces cerevisiae by enzyme extraction from crude membranes with detergent n-decyl-beta-D-maltoside, nickel affinity chromatography, gel filtration, and ultrafiltration [Candida albicans, Nakaseomyces glabratus]
Names used: CaLDM [Candida albicans]; CgLDM [Nakaseomyces glabratus]; ERG11 [Candida albicans]; lanosterol 14alpha-demethylase [Candida albicans, Nakaseomyces glabratus]; LDM [Candida albicans, Nakaseomyces glabratus]

Jiao, Z.; Xu, W.; Zeng, X.; Xu, X.; Zhang, M.; Xia, K. Obtusifoliol 14alpha-demethylase OsCYP51G1 is involved in phytosterol synthesis and affects pollen and seed development (2020), Biochem. Biophys. Res. Commun., 529, 91-96.
Organisms: Oryza sativa Japonica Group
Protein: Q84LF7
Natural substrates and products: 4alpha,14alpha-dimethyl-5alpha-ergosta-8,24(28)-dien-3beta-ol + [reduced NADPH-hemoprotein reductase] + O2 -> 4alpha-methyl-5alpha-ergosta-8,14,24(28)-trien-3beta-ol + formate + [oxidized NADPH-hemoprotein reductase] + H2O (obtusifoliol)
Cofactors: cytochrome P450; heme
Metals and ions: Fe2+ (in the cytochrome P450 heme)
Function: evolution (rice OsCYP51G1 shares high homology with obtusifoliol 14alpha-demethylase. OsCYP51G1 shares 54% sequence identity with OsCYP51G3, and 76%, 89%, and 90% sequence identity with, respectively, AtCYP51G1, SbCYP51G1, and ZmCYP51G1, which have been shown to catalyze the production of delta8,14-sterol from 14alpha-obtusifoliol); malfunction (knockdown and knockout of OsCYP51G1 results in delayed flowering, impaired membrane integrity, abnormal pollen, and reduced grain yield, whereas OsCYP51G1 overexpression leads to increased grain yield. Knockdown of OsCYP51G1 also reduces the levels of endproducts (sitosterol and stigmasterol) and increases those of upstream intermediates (24-methylene-cycloartenol and cycloeucalenol) of the OsCYP51G1-mediated sterol biosynthesis step. In contrast, overexpression of OsCYP51G1 increases the sitosterol and stigmasterol content and reduces that of cycloeucalenol. But knockdown of OsCYP51G1 by RNAi does not elicit these BR deficiency-related phenotypes, such as dwarfism, erect leaves and small seeds, nor is the leaf lamina angle sensitive to brassinolide treatment); metabolism (squalene is converted into 2,3-oxidosqualene by squalene epoxydiases (SQEs) or squalene SQPs and then cyclized to cycloartenol or lanosterol. A bifurcation event occurs that results in two sterol pathways, one leading to phytosterol synthesis using lanosterol as a precursor, the other to sitosterol, stigmasterol, and campesterol production utilizing cycloartenol as a precursor. The lanosterol pathway is an alternative and likely minor pathway for phytosterol biosynthesis, as evidence suggests that this pathway is not necessary for membrane sterol biosynthesis. Instead, the products of this pathway may be involved in plant defense mechanisms. In contrast, the cycloartenol pathway is the most important pathway for phytosterol production); physiological function (obtusifoliol 14alpha-demethylase OsCYP51G1 is involved in phytosterol synthesis and affects pollen and seed development. Rice OsCYP15G1 encodes an obtusifoliol 14alpha-demethylase, which is different from its homologue, OsCYP51G3. Rice OsCYP51G3 plays an important role in regulating phytosterol and brassinosteroid (BR) biosynthesis. Analysis of the functional difference between OsCYP51G1 and OsCYP51G3 reveals that OsCYP51G1 also encodes for an obtusifoliol 14alpha-demethylase, but unlike OsCYP51G3, OsCYP51G1 affects the biosynthesis of phytosterol, but possible does not that of BRs. OsCYP51G1 affects membrane integrity and phytosterol biosynthesis in rice, and OsCYP51G1 affects anther and pollen development. OsCYP51G1 does not influence rice grain size)
Localisation: endoplasmic reticulum membrane
Source tissue: carpel; internode; leaf lamina; leaf sheath; OsCYP51G1 is strongly expressed in most of rice organs; node; root (young); seedling; stamen
Variants: enzyme overexpression in Oryza sativa ZH11 cell line and OsCYP51G1 RNAi knockout in Oryza sativa plants using a OsCYP51G1-CRISPR (G1-CRI) construct, the CRISPR/Cas9 vector (pYLCRISPR/Cas9Pubi-H), and an Agrobacterium faciens strain EHA105 transfection method, phenotypes, overview. Overexpressed enzyme OsCYP51G1 affects membrane integrity and phytosterol biosynthesis in rice, and OsCYP51G1 affects anther and pollen development
Cloning: gene OJ1092_A07.112, recombinant expression in transgenic Oryza sativa plants, quantitative RT-PCR enzyme expression analysis. OsCYP51G1 localization in rice cells is analyzed, OsCYP51-G1::EGFP and endoplasmic reticulum (ER)-rk::mCherry vectors are cotransformed into rice protoplasts, and transformed protoplasts are incubated in the dark at 28°C for 16-24 h and visualized using a confocal laser scanning microscope
Names used: CYP51G1; obtusifoliol 14alpha-demethylase; OsCYP51G1

Monk, B.C.; Sagatova, A.A.; Hosseini, P.; Ruma, Y.N.; Wilson, R.K.; Keniya, M.V. Fungal lanosterol 14alpha-demethylase a target for next-generation antifungal design (2020), Biochim. Biophys. Acta, 1868, 140206.
Organisms: Aspergillus flavus, Aspergillus fumigatus, Aspergillus fumigatus Af293, Aspergillus fumigatus ATCC MYA-4609, Aspergillus fumigatus CBS 101355, Aspergillus fumigatus FGSC A1100, Aspergillus parasiticus, Fusarium oxysporum, Nakaseomyces glabratus, Pseudocercospora musae, Puccinia sp., Pyricularia oryzae, Rhodonia placenta, Candida albicans, Candida albicans ATCC MYA-2876, Cryptococcus neoformans, Homo sapiens, Phanerodontia chrysosporium, Saccharomyces cerevisiae, Zymoseptoria tritici
Protein: A0A2I5YP19 [Aspergillus flavus]; cyp51B (E9QY26), cyp51A (Q4WNT5) (cyp51B (E9QY26): Aspergillus fumigatus; cyp51A (Q4WNT5): Aspergillus fumigatus) [Aspergillus fumigatus, Aspergillus fumigatus Af293, Aspergillus fumigatus ATCC MYA-4609, Aspergillus fumigatus CBS 101355, Aspergillus fumigatus FGSC A1100]; ERG11 (P10613) [Candida albicans, Candida albicans ATCC MYA-2876]; A0A1I7P313 [Cryptococcus neoformans]; CYP51A1 (Q16850) [Homo sapiens]; CYP51 (B6DX27) [Phanerodontia chrysosporium]; ERG11 (P10614) [Saccharomyces cerevisiae]; A0A0E3H4X7 (Mycosphaerella triticola) [Zymoseptoria tritici]
Natural substrates and products: a 14alpha-methylsteroid + 3 [reduced NADPH-hemoprotein reductase] + 3 O2 -> a DELTA14-steroid + formate + 3 [oxidized NADPH-hemoprotein reductase] + 4 H2O [Homo sapiens]; lanosterol + 3 [reduced NADPH-hemoprotein reductase] + 3 O2 -> 4,4-dimethylcholesta-8(9),14,24-trien-3beta-ol + formate + 3 [oxidized NADPH-hemoprotein reductase] + 4 H2O [Candida albicans, Nakaseomyces glabratus, Saccharomyces cerevisiae, Aspergillus fumigatus, Homo sapiens, Phanerodontia chrysosporium, Rhodonia placenta, Puccinia sp., Zymoseptoria tritici, Pseudocercospora musae, Fusarium oxysporum, Pyricularia oryzae, Aspergillus flavus, Aspergillus parasiticus, Cryptococcus neoformans, Aspergillus fumigatus Af293, Candida albicans ATCC MYA-2876, Aspergillus fumigatus ATCC MYA-4609, Aspergillus fumigatus CBS 101355, Aspergillus fumigatus FGSC A1100]
Substrates and products: lanosterol + 3 [reduced NADPH-hemoprotein reductase] + 3 O2 -> 4,4-dimethylcholesta-8(9),14,24-trien-3beta-ol + formate + 3 [oxidized NADPH-hemoprotein reductase] + 4 H2O (the LDM enzyme reaction involves 3 cycles of reduction that removes a water molecule bound to the heme, and the formation activated heme-oxygen (FeIV=O) complexes that sequentially modify the lanosterol 14-methyl group to an alcohol, an aldehyde and then introduces a 14-15 double bond and releases formate. The reaction uses lanosterol as substrate, the electrons generated from 3 molecules of NADPH by NADPH-cytochrome P450 reductase, 3 protons, 3 O2 molecules and generates 4,4-dimethylcholesta-8(9),14,24-trien-3beta-ol, formate and 4 water molecules) [Candida albicans, Nakaseomyces glabratus, Saccharomyces cerevisiae, Aspergillus fumigatus, Phanerodontia chrysosporium, Rhodonia placenta, Puccinia sp., Zymoseptoria tritici, Pseudocercospora musae, Fusarium oxysporum, Pyricularia oryzae, Aspergillus flavus, Aspergillus parasiticus, Cryptococcus neoformans, Aspergillus fumigatus Af293, Candida albicans ATCC MYA-2876, Aspergillus fumigatus ATCC MYA-4609, Aspergillus fumigatus CBS 101355, Aspergillus fumigatus FGSC A1100]; measurement of LDM catalytic activity uses radiolabelled lanosterol and GC-MS methodology together with amounts of enzyme in excess of ligand affinities [Candida albicans, Nakaseomyces glabratus, Saccharomyces cerevisiae, Aspergillus fumigatus, Phanerodontia chrysosporium, Rhodonia placenta, Aspergillus fumigatus Af293, Candida albicans ATCC MYA-2876, Aspergillus fumigatus ATCC MYA-4609, Aspergillus fumigatus CBS 101355, Aspergillus fumigatus FGSC A1100]
Cofactors: cytochrome P450 [Candida albicans, Nakaseomyces glabratus, Saccharomyces cerevisiae, Aspergillus fumigatus, Homo sapiens, Phanerodontia chrysosporium, Rhodonia placenta, Puccinia sp., Zymoseptoria tritici, Pseudocercospora musae, Fusarium oxysporum, Pyricularia oryzae, Aspergillus flavus, Aspergillus parasiticus, Cryptococcus neoformans]; heme [Candida albicans, Nakaseomyces glabratus, Saccharomyces cerevisiae, Aspergillus fumigatus, Homo sapiens, Phanerodontia chrysosporium, Rhodonia placenta, Puccinia sp., Zymoseptoria tritici, Pseudocercospora musae, Fusarium oxysporum, Pyricularia oryzae, Aspergillus flavus, Aspergillus parasiticus, Cryptococcus neoformans]
Metals and ions: Fe2+ (in the cytochrome P450 heme) [Aspergillus flavus, Aspergillus fumigatus, Aspergillus parasiticus, Candida albicans, Cryptococcus neoformans, Fusarium oxysporum, Homo sapiens, Nakaseomyces glabratus, Phanerodontia chrysosporium, Pseudocercospora musae, Puccinia sp., Pyricularia oryzae, Rhodonia placenta, Saccharomyces cerevisiae, Zymoseptoria tritici]
Inhibitors (-): clotrimazole [Candida albicans, Nakaseomyces glabratus]; difenoconazole [Aspergillus flavus, Aspergillus fumigatus, Aspergillus parasiticus, Candida albicans, Cryptococcus neoformans, Fusarium oxysporum, Nakaseomyces glabratus, Phanerodontia chrysosporium, Pseudocercospora musae, Puccinia sp., Pyricularia oryzae, Rhodonia placenta, Saccharomyces cerevisiae, Zymoseptoria tritici]; epoxiconazole [Aspergillus flavus, Aspergillus parasiticus, Candida albicans, Fusarium oxysporum, Pseudocercospora musae, Puccinia sp., Pyricularia oryzae, Zymoseptoria tritici]; fluconazole [Aspergillus flavus, Aspergillus fumigatus, Aspergillus parasiticus, Candida albicans, Cryptococcus neoformans, Fusarium oxysporum, Nakaseomyces glabratus, Phanerodontia chrysosporium, Pseudocercospora musae, Puccinia sp., Pyricularia oryzae, Rhodonia placenta, Saccharomyces cerevisiae, Zymoseptoria tritici]; itraconazole [Aspergillus flavus, Aspergillus fumigatus, Aspergillus parasiticus, Candida albicans, Cryptococcus neoformans, Fusarium oxysporum, Nakaseomyces glabratus, Phanerodontia chrysosporium, Pseudocercospora musae, Puccinia sp., Pyricularia oryzae, Rhodonia placenta, Saccharomyces cerevisiae, Zymoseptoria tritici]; ketoconazole [Candida albicans, Cryptococcus neoformans, Nakaseomyces glabratus]; miconazole (not effective against moulds) [Candida albicans, Nakaseomyces glabratus]; generation of antifungals targeting LDM, with the goal of obtaining highly potent broad-spectrum fungicides that will be able to avoid target- and drug-efflux mediated antifungal resistance. Structure-directed drug discovery, overview. Measurements of type I and type II binding of substrates and azole drugs. Measurement of on and off rates for ligands using surface plasmon resonance (SPR) biosensors with purified LDM covalently tethered to the optical surface allows the measurement of affinity constants unaffected by the protein concentration of the target enzyme, at least for the larger azole drugs such as difenconazole and itraconazole but not for fluconazole or voriconazole [Aspergillus flavus, Aspergillus parasiticus, Candida albicans, Cryptococcus neoformans, Fusarium oxysporum, Nakaseomyces glabratus, Phanerodontia chrysosporium, Pseudocercospora musae, Puccinia sp., Pyricularia oryzae, Rhodonia placenta, Saccharomyces cerevisiae, Zymoseptoria tritici]; generation of antifungals targeting LDM, with the goal of obtaining highly potent broad-spectrum fungicides that will be able to avoid target- and drug-efflux mediated antifungal resistance. Structure-directed drug discovery, overview. Measurements of type I and type II binding of substrates and azole drugs. Measurement of on and off rates for ligands using surface plasmon resonance (SPR) biosensors with purified LDM covalently tethered to the optical surface allows the measurement of affinity constants unaffected by the protein concentration of the target enzyme, at least for the larger azole drugs such as difenconazole and itraconazole but not for fluconazole or voriconazole; generation of antifungals targeting LDM, with the goal of obtaining highly potent broad-spectrum fungicides that will be able to avoid target- and drug-efflux mediated antifungal resistance. Structure-directed drug discovery, overview. Measurements of type I and type II binding of substrates and azole drugs. Measurement of on and off rates for ligands using surface plasmon resonance (SPR) biosensors with purified LDM covalently tethered to the optical surface allows the measurement of affinity constants unaffected by the protein concentration of the target enzyme, at least for the larger azole drugs such as difenconazole and itraconazole but not for fluconazole or voriconazole [Aspergillus fumigatus]; prothioconazole (is a prodrug, its conversion to the desthio form results in the active compound that inhibits LDM) [Aspergillus flavus, Aspergillus parasiticus, Cryptococcus neoformans, Fusarium oxysporum, Pseudocercospora musae, Puccinia sp., Pyricularia oryzae, Saccharomyces cerevisiae, Zymoseptoria tritici]
Inhibitors (-): prothioconazole (is a prodrug, its conversion to the desthio form results in the active compound that inhibits LDM, acquisition of azole resistance in Candida albicans) [Candida albicans]; tebuconazole [Aspergillus flavus, Aspergillus parasiticus, Candida albicans, Fusarium oxysporum, Pseudocercospora musae, Puccinia sp., Pyricularia oryzae, Zymoseptoria tritici]; voriconazole [Aspergillus flavus, Aspergillus fumigatus, Aspergillus parasiticus, Candida albicans, Cryptococcus neoformans, Fusarium oxysporum, Nakaseomyces glabratus, Phanerodontia chrysosporium, Pseudocercospora musae, Puccinia sp., Pyricularia oryzae, Rhodonia placenta, Saccharomyces cerevisiae, Zymoseptoria tritici]
Function: the membrane-bound enzyme contains a relatively rigid ligand binding pocket comprised of a deeply buried heme-containing active site together with a substrate entry channel and putative product exit channel that reach to the membrane. Within the ligand binding pocket the azole antifungals have additional affinity determining interactions with hydrophobic side-chains, the polypeptide backbone and via water-mediated hydrogen bond networks. Structure-function analysis [Candida albicans, Saccharomyces cerevisiae, Aspergillus fumigatus, Homo sapiens, Phanerodontia chrysosporium, Rhodonia placenta, Puccinia sp., Zymoseptoria tritici, Pseudocercospora musae, Fusarium oxysporum, Pyricularia oryzae, Aspergillus flavus, Aspergillus parasiticus, Cryptococcus neoformans]; the membrane-bound enzyme contains a relatively rigid ligand binding pocket comprised of a deeply buried heme-containing active site together with a substrate entry channel and putative product exit channel that reach to the membrane. Within the ligand binding pocket the azole antifungals have additional affinity determining interactions with hydrophobic side-chains, the polypeptide backbone and via water-mediated hydrogen bond networks [Nakaseomyces glabratus]; physiological function (azole inhibitors are used to inhibit the enzyme from Puccinia spp., which cause wheat rust as pathogens) [Puccinia sp.]; physiological function (azole inhibitors are used to inhibit the enzyme from Zymoseptoria tritici, which causes septoria leaf blotch in wheat as a pathogen) [Zymoseptoria tritici]; physiological function (azole inhibitors are used to inhibit the enzyme from Mycosphaerella musicola, which causes black sigatoka in bananas as a pathogen) [Pseudocercospora musae]; physiological function (azole inhibitors are used to inhibit the enzyme from Fusarium oxysporum, which causes panama disease or fusarium wilt in bananas as a pathogen) [Fusarium oxysporum]; physiological function (azole inhibitors are used to inhibit the enzyme from Magnaporthe oryzae, which causes rice blast disease as a pathogen) [Pyricularia oryzae]; physiological function (azole inhibitors are used to inhibit the enzyme from Aspergillus flavus, which produces mycotoxin as a pathogen) [Aspergillus flavus]; physiological function (azole inhibitors are used to inhibit the enzyme from Aspergillus parasiticus, which produces mycotoxin as a pathogen) [Aspergillus parasiticus]